RNMT: pathway-derived functional interactions
Reactome functional interaction network. Organism: Homo sapiens.

- RNMT is acted on by [expression control] ETS1, PAX3, SMAD7, SP1, SP3, STAT1, STAT5A, STAT5B.
- RNMT is functionally linked, without direction, to [same complex, shared input] CCNH, CDK7, ERCC2, ERCC3, GTF2F1, GTF2F2, GTF2H1, GTF2H2, GTF2H3, GTF2H4, GTF2H5, MNAT1, POLR2A, POLR2B, POLR2C, POLR2D, POLR2E, POLR2F, POLR2G, POLR2H, POLR2I, POLR2J, POLR2K, POLR2L, RNGTT, SUPT5H.